Organism: Homo sapiens
Assembly: Heterotetramer

Components:
1. RBX1 (E3 ubiquitin-protein ligase RBX1, UniProt P62877), 1 copy
2. CUL4A (Cullin-4A, UniProt Q13619), 1 copy
3. DDB1 (DNA damage-binding protein 1, UniProt Q16531), 1 copy
4. DDB2 (DNA damage-binding protein 2, UniProt Q92466), 1 copy

Disease: Xeroderma pigmentosum complementation group E (XPE) [Orphanet:276261]: an extremely rare subtype of xeroderma pigmentosum, a rare photodermatosis predisposing to skin cancers.
EC: 2.3.2.27
PDB structures: 4a0k
Evidence: biological system reconstruction evidence by experimental evidence from mixed species used in manual assertion (ECO:0005543)
References: PMID 22118460

Complex: CRL4-DDB2 E3 ubiquitin ligase complex, CUL4A variant
Complex Portal accession: CPX-477
Also called: CUL4-DDB-ROC1 complex; CUL4-DDB-RBX1 complex

E3 ubiquitin ligase which catalyzes the transfer of ubiquitin from an E2 enzyme to a substrate bound to a substrate receptor CRBN. The complex recognises UV-induced cyclobutane pyrimidine dimers in chromatin and facilitates nucleotide excision repair. Ubiquitinates XPC (Q01831), histones and other chromatin-associated proteins located within approximately 100A around the DNA lesion. Ubiquitination of histones may facilitate their removal from the nucleosome and promote subsequent DNA repair. Mutations in DDB2 can cause Xeroderma pigmentosum and other solar photosensitivity related diseases. Inactivated by the binding of the COP9 signalosome (CPX-1870/CPX-1871) which is overcome by substrate binding to the DDB2 subunit.

Properties: The cullin protein (CUL4A/B) acts as an assembly factor that provides a scaffold for assembly of a RING box-domain protein (RBX1), the adaptor protein (DDB1) and a substrate receptor known as a DCAFs (DDB1 and Cullin4-Associated Factor) recruited by DDB1 which in turn recognize specific substrate proteins for ubiquitination. DDB1 uses one of its three beta-propeller domains to anchor to the N-terminal region of CUL4 whilst the other two form an interwoven double-propeller U-shaped fold which provide a binding surface for DCAF proteins.. Ubiquitination of the N-terminal region of DDB2 by RBX1 occurs in the presence of DNA damage.

Gene Ontology: Cul4A-RING E3 ubiquitin ligase complex (GO:0031464); nucleus (GO:0005634); ubiquitin binding (GO:0043130); cellular response to DNA damage stimulus (GO:0006974); cellular response to UV (GO:0034644); ubiquitin protein ligase activity (GO:0061630); damaged DNA binding (GO:0003684)